Pathway: oxidative phosphorylation
Organism: Latimeria chalumnae (Coelacanth)

Class: Energy metabolism

Member: Cytochrome c oxidase subunit 1, gene MT-CO1, UniProt O03167, EC 7.1.1.9
  4 Fe(II)-[cytochrome c] + O2 + 8 H(+)(in) => 4 Fe(III)-[cytochrome c] + 2 H2O + 4 H(+)(out) [RHEA:11436]
  Cofactors: heme, Cu cation
  Location: Mitochondrion inner membrane; Multi-pass membrane protein
  Function: Component of the cytochrome c oxidase, the last enzyme in the mitochondrial electron transport chain which drives oxidative phosphorylation. The respiratory chain contains 3 multisubunit complexes succinate dehydrogenase (complex II, CII), ubiquinol-cytochrome c oxidoreductase (cytochrome b-c1 complex, complex III, CIII) and cytochrome c oxidase (complex IV, CIV), that cooperate to transfer electrons derived from NADH and succinate to molecular oxygen, creating an electrochemical gradient over the inner membrane that drives transmembrane transport and the ATP synthase. Cytochrome c oxidase is the component of the respiratory chain that catalyzes the reduction of oxygen to water. Electrons originating from reduced cytochrome c in the intermembrane space (IMS) are transferred via the dinuclear copper A center (CU(A)) of subunit 2 and heme A of subunit 1 to the active site in subunit 1, a binuclear center (BNC) formed by heme A3 and copper B (CU(B)). The BNC reduces molecular oxygen to 2 water molecules using 4 electrons from cytochrome c in the IMS and 4 protons from the mitochondrial matrix.
  Evidence for the pathway: by similarity
